Reaction: Glycine + Choloyl-CoA <-> Coenzyme A + Glycocholate (SABIO-RK)
Pathways: Bile secretion; Metabolic pathways; Primary bile acid biosynthesis
KEGG Reaction: R03718
MetaNetX Reaction: MNXR148313
Rhea Reaction: 14001
MetaCyc Reaction: GLYCINE-N-CHOLOYLTRANSFERASE-RXN

Bos taurus: bile acid-CoA:amino acid N-acyltransferase (EC 2.3.1.65). Source: Kinetic characterization of cholyl-CoA glycine-taurine N-acyltransferase from bovine liver (PMID 7372637).
  - Glycine + Choloyl-CoA => Coenzyme A + Glycocholate; tissue liver; rate law Ping Pong Tetra Uni; pH 8, 30 °C; Ki(Glycocholate) 3.8e-05 M, Km(Choloyl-CoA) 7.2e-06 M, concentration(Glycine) 0.0015 to 0.025 M, concentration(Choloyl-CoA) 5.1e-07 to 5.09e-05 M, concentration(Glycocholate) 0 to 0.0002 M, Km(Glycine) 0.0088 M
Homo sapiens: bile acid-CoA:amino acid N-acyltransferase (EC 2.3.1.65).
  - Glycine + Choloyl-CoA => Glycocholate + Coenzyme A; rate law Michaelis-Menten; pH 8, 37 °C; concentration(Choloyl-CoA) 0.0002 to 0.0003 M, Vmax 5.667e-07 mol s^-1 g^-1, Km(Glycine) 0.029 M, concentration(Glycine) 0 to 0.02 M, concentration(unknown compound) 0.12 mg/ml
Homo sapiens: bile acid-CoA:amino acid N-acyltransferase (EC 2.3.1.65), BAAT (Q14032). Source: Subcellular organization of bile acid amidation in human liver: a key issue in regulating the biosynthesis of bile salts (PMID 10884298).
  - Glycine + Choloyl-CoA => Glycocholate + Coenzyme A; tissue liver; rate law Michaelis-Menten; pH 8, 37 °C; Km(Glycine) 0.02 M, concentration(unknown compound) 0.2 mg/ml, Vmax 2.55e-07 mol s^-1 g^-1, concentration(Choloyl-CoA) 0.0002 to 0.0003 M, concentration(Glycine) 0 to 0.02 M
Homo sapiens: bile acid-CoA:amino acid N-acyltransferase (EC 2.3.1.65), BAAT (Q14032). Source: Conserved residues in the putative catalytic triad of human bile acid Coenzyme A:amino acid N-acyltransferase (PMID 12239217).
  - Choloyl-CoA + Glycine => Glycocholate + Coenzyme A; tissue liver; rate law Michaelis-Menten; recombinant; pH 8.25, 37 °C; concentration(Choloyl-CoA) 0 to 5e-05 M, concentration(unknown compound) 0.01 mg/ml, Km(Choloyl-CoA) 5.002e-05 ± 2.12e-06 M, Vmax 2.467e-05 ± 6.667e-07 mol s^-1 g^-1, concentration(Glycine) 0.0025 M
  - Glycine + Choloyl-CoA => Glycocholate + Coenzyme A; tissue liver
Homo sapiens: bile acid-CoA:amino acid N-acyltransferase (EC 2.3.1.65), BAAT (Q14032). Source: The human bile acid-CoA:amino acid N-acyltransferase functions in the conjugation of fatty acids to glycine (PMID 12810727).
  - Choloyl-CoA + Glycine => Coenzyme A + Glycocholate; tissue liver
Homo sapiens: bile acid-CoA:amino acid N-acyltransferase (EC 2.3.1.65), BAAT (Q14032). Source: Purification and characterization of bile acid-CoA:amino acid N-acyltransferase from human liver (PMID 2037576).
  - Choloyl-CoA + Glycine => Coenzyme A + Glycocholate; tissue liver; rate law Michaelis-Menten; pH 8.4, 37 °C; Km(Glycine) 0.0058 M, concentration(Glycine) 0.00025 to 0.01 M, concentration(Choloyl-CoA) 0.00115 M, Vmax 1.283e-05 mol s^-1 g^-1
Homo sapiens: bile acid-CoA:amino acid N-acyltransferase (EC 2.3.1.65), BAAT (Q14032). Source: Purification and characterization of amino-acid N-choloyltransferase from human liver (PMID 6884990).
  - Glycine + Choloyl-CoA => Coenzyme A + Glycocholate; tissue liver; rate law Michaelis-Menten; pH 7, 37 °C; concentration(Glycine) 0 to 0.06 M, concentration(Choloyl-CoA) 0.0001 M, Vmax 1.429e-05 katal g^-1, Km(Glycine) 0.0032 M
  - Choloyl-CoA + Glycine => Glycocholate + Coenzyme A; tissue liver; rate law Michaelis-Menten; pH 7, 37 °C; Km(Choloyl-CoA) 5e-05 M, Vmax 1.429e-05 katal g^-1, concentration(Glycine) 0.06 M, concentration(Choloyl-CoA) 0 to 0.0001 M
Homo sapiens: bile acid-CoA:amino acid N-acyltransferase (EC 2.3.1.65), BAAT (Q14032). Source: Glycine and taurine conjugation of bile acids by a single enzyme. Molecular cloning and expression of human liver bile acid CoA:amino acid N-acyltransferase (PMID 8034703).
  - Glycine + Choloyl-CoA => Glycocholate + Coenzyme A; tissue liver; recombinant; pH 8.4, 37 °C; Km(Glycine) 0.0056 ± 0.0001 M, concentration(Choloyl-CoA) 0.00115 M, concentration(Glycine) 0.0001 to 0.02 M
Rattus norvegicus: bile acid-CoA:amino acid N-acyltransferase (EC 2.3.1.65).
  - Choloyl-CoA + Glycine => Glycocholate + Coenzyme A; rate law Michaelis-Menten; pH 7.2, 30 °C; Km(Choloyl-CoA) 2e-05 M, concentration(Glycine) 0.1 M, concentration(Choloyl-CoA) 1e-05 to 0.0001 M, Vmax 0.0001448 mol s^-1 g^-1
  - Choloyl-CoA + Glycine => Coenzyme A + Glycocholate; rate law Michaelis-Menten; recombinant; pH 8.4, 37 °C; concentration(Glycine) 0.0001 to 0.02 M, concentration(Choloyl-CoA) 0.00115 M, concentration(unknown compound) 0.001 mg/ml, Km(Glycine) 0.0044 ± 0.0001 M